Kinetic measurements of one enzymatic reaction
Homo sapiens: With NAD(+) or NADP(+) as acceptor (EC 1.1.1). Source: Human cytosolic 3alpha-hydroxysteroid dehydrogenases of the aldo-keto reductase superfamily display significant 3beta-hydroxysteroid dehydrogenase activity: implications for steroid hormone metabolism and action (PMID 14672942).
  - forward direction; recombinant; pH 7, 37 °C; kcat 0.02033 s^-1, Km(5alpha-Androstane-17beta-ol-3-one) 8.3e-06 ± 1.5e-06 M, concentration(NADPH) 0.0023 M, specific enz. activity 5.467e-07 mol s^-1 g^-1, concentration(5alpha-Androstane-17beta-ol-3-one) 4.125e-05 M, concentration(unknown compound) 0.09 mg/ml
  - forward direction; recombinant; pH 7, 37 °C; concentration(NADPH) 0.0023 M, Km(5alpha-Androstane-17beta-ol-3-one) 8.06e-05 ± 2.88e-05 M, concentration(unknown compound) 0.05 mg/ml, specific enz. activity 2.683e-07 mol s^-1 g^-1, concentration(5alpha-Androstane-17beta-ol-3-one) 4.125e-05 M, kcat 0.01 s^-1
  - forward direction; recombinant; pH 7, 37 °C; concentration(unknown compound) 0.062 mg/ml, kcat/Km(3beta-Androstanediol) 316.7 M^-1 s^-1, specific enz. activity 6.333e-08 mol s^-1 g^-1, concentration(NADPH) 0.0023 M, Km(3beta-Androstanediol) 1.1e-05 ± 2.1e-06 M, concentration(5alpha-Androstane-17beta-ol-3-one) 1.6e-06 to 4.125e-05 M, kcat 0.003 ± 0.0001667 s^-1
  - forward direction; recombinant; pH 7, 37 °C; kcat 0.0015 s^-1, concentration(5alpha-Androstane-17beta-ol-3-one) 4.125e-05 M, concentration(NADPH) 0.0023 M, concentration(unknown compound) 0.058 mg/ml, specific enz. activity 4.167e-08 mol s^-1 g^-1
  - forward direction; inhibited by Flufenamic acid
Mus musculus: 3alpha-hydroxysteroid dehydrogenase (B-specific) (EC 1.1.1.50). Source: Purification and characterization of NADP+-dependent 3 alpha-hydroxysteroid dehydrogenase from mouse liver cytosol (PMID 3170514).
  - forward direction; tissue liver; rate law Michaelis-Menten; pH 7, 25 °C; Km(5alpha-Androstane-17beta-ol-3-one) 2.4e-06 M, Vmax/Km(5alpha-Androstane-17beta-ol-3-one) 14.1 katal M^-1 g^-1, Vmax 3.383e-05 mol s^-1 g^-1, concentration(NADPH) 7.5e-05 M

Reaction: H+ + NADPH + 5alpha-Androstane-17beta-ol-3-one <-> NADP+ + 3beta-Androstanediol (SABIO-RK)